# GUCY1A1-GUCY1B1 complex

Organism: Homo sapiens
Source: CORUM
Cell line: in vitro
Purification: cosedimentation in solution
Reference: PMID 1683630

Two soluble guanylyl cyclase (sGC) complexes were found in mammals. The GUCY1A3-GUCY1B3 complex exhibits higher guanylyl cyclase activity than the GUCY1A2-GUCY1B3 complex (PMID: 1683630).

Subunits (2):
- GUCY1A1 (guanylate cyclase 1 soluble subunit alpha 1): Guanylate cyclase soluble subunit alpha-1
- GUCY1B1 (guanylate cyclase 1 soluble subunit beta 1): Guanylate cyclase soluble subunit beta-1

Synonyms: Guanylyl cyclase, soluble (GUCY1A3, GUCY1B3)
Functions: protein binding; cytoplasm; cyclic nucleotide metabolic process
Drugs: NO (nitric oxide) binds to sGC, which is a heterodimeric enzyme consisting of an alpha and beta subunit carrying an N-heme-NO binding domain. The major isoforms are sGCalpha1beta1 and sGCalpha2beta1 encoded by GUCY1A1, GUCY1B1, and GUCY1A2, respectively. NO-dependent sGC stimulation triggers formation of cGMP, which is the cellular second messenger. sGC is therefore a key signal transducer of NO-mediated organ effects (PMID: 37023747). Activation of sGC by treatment with bradykinin or sodium nitroprusside (SNP) is impaired in MCF-7 and MDA-MB-231 breast cancer cells as compared to normal breast epithelial 184A1 cells (PMID: 25928539).
